An enzyme

Reaction:
  ATP + hypotaurocyamine = ADP + Nomega-phosphohypotaurocyamine

Reactions in KEGG:
  ATP + Hypotaurocyamine <=> ADP + N-Phosphohypotaurocyamine (R03939)

Substrates:
  ATP; hypotaurocyamine

Products:
  ADP; Nomega-phosphohypotaurocyamine

The enzyme described above: hypotaurocyamine kinase
EC 2.7.3.6
Class: Transferases > Transferring phosphorus-containing groups > Phosphotransferases with a nitrogenous group as acceptor
Systematic name: ATP:hypotaurocyamine N-phosphotransferase

Comment:
  Also acts, more slowly, on taurocyamine.

History:
  EC 2.7.3.6 created 1965

References:
  NGUYENVAN THOAI et al. [HYPOTAUROCYAMINE PHOSPHOKINASE. COMPARISON WITH TAUROCYAMINE PHOSPHOKINASE]. Biochim Biophys Acta 73:437-44 (1963) PMID:14068521
